6,7-dihydropteridine reductase
Rhea reaction RHEA:17865

Enzyme classification: EC 1.5.1.34, 6,7-dihydropteridine reductase
Equation: 5,6,7,8-tetrahydropteridine + NADP(+) = 6,7-dihydropteridine + NADPH + H(+)
Left side:
- 5,6,7,8-tetrahydropteridine: CHEBI:28889; formula C6H8N4, charge 0; SMILES c1ncc2c(n1)NCCN2
- NADP(+) [NADP(3−)]: CHEBI:58349; formula C21H25N7O17P3, charge -3; SMILES NC(=O)c1ccc[n+]([C@@H]2O[C@H](COP(=O)([O-])OP(=O)([O-])OC[C@H]3O[C@@H](n4cnc5c(N)ncnc54)[C@H](OP(=O)([O-])[O-])[C@@H]3O)[C@@H](O)[C@H]2O)c1
Right side:
- 6,7-dihydropteridine: CHEBI:30156; formula C6H6N4, charge 0; SMILES c1ncc2c(n1)=NCCN=2
- NADPH [NADPH(4−)]: CHEBI:57783; formula C21H26N7O17P3, charge -4; SMILES NC(=O)C1=CN([C@@H]2O[C@H](COP(=O)([O-])OP(=O)([O-])OC[C@H]3O[C@@H](n4cnc5c(N)ncnc54)[C@H](OP(=O)([O-])[O-])[C@@H]3O)[C@@H](O)[C@H]2O)C=CC1
- H(+) [hydron]: CHEBI:15378; formula H, charge 1; SMILES [H+]
Reaction SMILES (left to right): C1=NC=NC2=C1NCCN2.NC(=O)C1=CC=C[N+]([C@@H]2O[C@H](COP(=O)([O-])OP(=O)([O-])OC[C@H]3O[C@@H](N4C=NC5=C4N=CN=C5N)[C@H](OP(=O)([O-])[O-])[C@@H]3O)[C@@H](O)[C@H]2O)=C1>>C1=NC=N/C2=N/CC/N=C\12.NC(=O)C1=CN([C@@H]2O[C@H](COP(=O)([O-])OP(=O)([O-])OC[C@H]3O[C@@H](N4C=NC5=C4N=CN=C5N)[C@H](OP(=O)([O-])[O-])[C@@H]3O)[C@@H](O)[C@H]2O)C=CC1.[H+]
Status: approved, chemically balanced.
Gene Ontology function: GO:0004155 6,7-dihydropteridine reductase activity
Cross-references: EcoCyc 1.5.1.34-RXN; MetaCyc 1.5.1.34-RXN; KEGG R07354
Comment: Cited by: Harano, T. New diaphorases from Bombyx silkworm eggs. NADH/NADPH cytochrome c reductase activity mediated with 6,7-dimethyltetrahydropterin. Insect Biochem. 2 (1972) 385–399.
General form of 1 reaction(s):
- (6R)-L-erythro-5,6,7,8-tetrahydrobiopterin + NADP(+) = (6R)-L-erythro-6,7-dihydrobiopterin + NADPH + H(+) (RHEA:32247)

Enzymes curated in Swiss-Prot (7 proteins, 7 organisms):
- Escherichia coli (strain K12): nfsB, NAD(P)H-dependent nitroreductase NfsB (P38489; experimental; PMID:3060113)
- Homo sapiens (Human): QDPR, Dihydropteridine reductase (P09417; physiological direction right-to-left; experimental; PMID:3033643, PMID:8262916)
- Rattus norvegicus (Rat): Qdpr, Dihydropteridine reductase (P11348; physiological direction right-to-left; experimental; PMID:1898002)
- Bos taurus (Bovine): QDPR, Dihydropteridine reductase (Q3T0Z7; physiological direction right-to-left; by similarity)
- Dictyostelium discoideum (Social amoeba): qdpr, Dihydropteridine reductase (Q86A17)
- Mus musculus (Mouse): Qdpr, Dihydropteridine reductase (Q8BVI4; physiological direction right-to-left; by similarity)
- Sus scrofa (Pig): QDPR, Dihydropteridine reductase (Q8MJ30; physiological direction right-to-left; by similarity)

Literature: PMID:191436
